MNXR154389: R 3 Hydroxyacid Acyl CoA Synthetase C142

Reaction: 3 hydroxy 5Z 8Z tetradecedienyl CoA (MNXM1092467) + diphosphate (MNXM11) + AMP (MNXM728294) = 3 hydroxy 5Z 8Z tetradecedienic acid (MNXM1092468) + ATP (MNXM3) + CoA (MNXM727276)
Not balanced or not checked.
Compounds:
- 3 hydroxy 5Z 8Z tetradecedienyl CoA (MNXM1092467; biggM:R_3htd58coa)
- diphosphate (MNXM11; chebi:33019), HO7P2, charge -3, SMILES [H]OP(=O)([O-])OP(=O)([O-])[O-]
- AMP (MNXM728294; chebi:456215), C10H12N5O7P, charge -2, SMILES NC1=NC=NC2=C1N=CN2[C@@H]1O[C@H](COP(=O)([O-])[O-])[C@@H](O)[C@H]1O
- 3 hydroxy 5Z 8Z tetradecedienic acid (MNXM1092468; biggM:R_3htd58e)
- ATP (MNXM3; chebi:30616), C10H12N5O13P3, charge -4, SMILES NC1=NC=NC2=C1N=CN2[C@@H]1O[C@H](COP(=O)([O-])OP(=O)([O-])OP(=O)([O-])[O-])[C@@H](O)[C@H]1O
- CoA (MNXM727276; chebi:57287), C21H32N7O16P3S, charge -4, SMILES CC(C)(COP(=O)([O-])OP(=O)([O-])OC[C@H]1O[C@@H](N2C=NC3=C2N=CN=C3N)[C@H](O)[C@@H]1OP(=O)([O-])[O-])[C@@H](O)C(=O)NCCC(=O)NCCS

The same reaction in each source database:
- BiGG ACSPHAC142 (R 3 Hydroxyacid Acyl CoA Synthetase C142): AMP C10H12N5O7P + Diphosphate + 3 hydroxy  5Z 8Z  tetradecedienyl CoA = ATP C10H12N5O13P3 + Coenzyme A + 3 hydroxy  5Z 8Z  tetradecedienic acid
